AUF1 (hnRNP D0) binds and destabilizes mRNA

Organism: Homo sapiens
Source: Reactome R-HSA-450408; GO: regulation of mRNA stability (GO:0043488)

AUF1 (hnRNP D0) dimers bind U-rich regions of AU-rich elements (AREs) in the 3' untranslated regions of mRNAs. The binding causes AUF1 dimers to assemble into higher order tetrameric complexes. Diphosphorylated AUF1 bound to RNA recruits additional proteins, including eIF4G, polyA-binding protein, Hsp, Hsc70, Hsp27, NSEP-1, NSAP-1, and IMP-2 which target the mRNA and AUF1 for degradation. Unphosphorylated AUF1 is thought to be less able to recruit additional proteins. AUF1 also interacts directly or indirectly with HuR and the RNA-induced silencing complex (RISC).
AUF1 complexed with RNA and other proteins is ubiquitinated and targeted for destruction by the proteasome while the bound mRNA is degraded. Inhibition of ubiquitin addition to AUF1 blocks mRNA degradation. The mechanism by which ubiquitin-dependent proteolysis is coupled to mRNA degradation is unknown.
At least 4 isoforms of AUF1 exist: p45 (45 kDa) contains all exons, p42 lacks exon 2, p40 lacks exon 7, and p37 lacks exons 2 and 7. The presence of exon 7 in p42 and p45 seems to block ubiquitination while the absence of exon 7 (p37 and p40) targets AUF1 for ubiquitination and destabilizes bound RNAs. Lack of exon 2 (p37 and p42) is associated with higher affinity for RNA and 14-3-3sigma (SFN).
AUF1 binds and destabilizes mRNAs encoding Interleukin-1 beta (IL1B), Tumor Necrosis Factor alpha (TNFA), Cyclin-dependent kinase inhibitor 1 (CDNK1A, p21), Cyclin-D1 (CCND1), Granulocyte-macrophage colony stimulating factor (GM-CSF, CSF2), inducible Nitric oxide synthase (iNOS, NOS2), Proto-oncogene cFos (FOS), Myc proto-oncogene (MYC), Apoptosis regulator Bcl-2 (BCL2).
PMID: 12704645, 16391004, 12819195, 18573886, 10205060, 12440953

Parent pathway: Regulation of mRNA stability by proteins that bind AU-rich elements

Steps in order:

Step 1. AUF1(hnRNP D0) dimers bind AU-rich element in 3' UTR of mRNA
Inputs: 2 AUF1 Dimer (isoform p37 or p40) + mRNA Transcript Targeted by AUF1(hnRNP D0)
Outputs: AUF1 Tetramer: Destabilized mRNA Complex
Location: cytosol
AUF1 monomers form dimers which bind the U-rich sequences in AU-rich elements of mRNAs. Binding of the mRNA causes the dimers of AUF1 to form tetramers. Nonphosphorylated AUF1 isoform p40 causes the mRNA to form a rigid structure whereas p40 that is phosphorylated at serines 83 and 87 does not. This difference may cause nonphosphorylated p40 to fail to destabilize the bound mRNA.
Where:
  AUF1 Dimer (isoform p37 or p40) = any of AUF1 p37 Dimer, Phosphorylated AUF1 p40 Dimer
  AUF1 p37 Dimer = complex of 2 HNRNPD-4
  Phosphorylated AUF1 p40 Dimer = complex of 2 p-S83,S87-HNRNPD-3
  p-S83,S87-HNRNPD-3: with O-phospho-L-serine at 83, O-phospho-L-serine at 87
  AUF1 Tetramer: Destabilized mRNA Complex = complex of mRNA Transcript Targeted by AUF1(hnRNP D0), AUF1 Tetramer (isoform p37 or p40)
  AUF1 Tetramer (isoform p37 or p40) = complex of 2 AUF1 Dimer (isoform p37 or p40)
PMID: 10559216, 14976220, 12819195, 9346902, 11124962, 12819194, 19074427, 18240226, 12944492, 8246982, 15257295, 17486099, 18573886
Follows, from another pathway: Release from the NPC and Disassembly of the mRNP (in Transport of Mature mRNA derived from an Intron-Containing Transcript)
Followed by: step 2

Step 2. AUF1 binds translation and heat shock proteins
Inputs: PABPC1 + HSPA1A + EIF4G1 + AUF1 Tetramer: Destabilized mRNA Complex + HSPA8(2-646) + HSPB1
Outputs: AUF1 Complexed with Translation and Heat Shock Proteins
Location: cytosol
Tetrameric AUF1 bound to RNA forms a complex with other proteins, including elongation factor eIF4G, polyA-binding protein PABP, Hsp, Hsc70, and Hsp27. AUF1 also directly interacts with polyadenylate.
Where:
  AUF1 Complexed with Translation and Heat Shock Proteins = complex of PABPC1, HSPA1A, EIF4G1, AUF1 Tetramer: Destabilized mRNA Complex, HSPA8(2-646), HSPB1
PMID: 16556936, 12819195, 18573886, 10205060
Followed by: step 3

Step 3. AUF1 (hnRNP D0) is ubiquitinylated
Inputs: AUF1 Complexed with Translation and Heat Shock Proteins + 4 ubiquitin
Outputs: Ubiquitinated AUF1 Tetramer: Destabilized mRNA Complex
Location: cytosol
AUF1 is ubiquitinated at unknown sites. The number of ubiquitin molecules conjugated to AUF1 and their linkage is unknown. Ubiquitination is required for subsequent degradation of both AUF1 and the mRNA bound by AUF1. It is uncertain if AUF1 is in a larger complex when it is ubiquitinated.
Where:
  ubiquitin = any of RPS27A(1-76), UBA52(1-76), UBB(1-76), UBB(77-152), UBB(153-228), UBC(1-76), UBC(77-152), UBC(153-228), UBC(229-304), UBC(305-380), UBC(381-456), UBC(457-532), UBC(533-608), UBC(609-684)
  Ubiquitinated AUF1 Tetramer: Destabilized mRNA Complex = complex of mRNA Transcript Targeted by AUF1(hnRNP D0), Ubiquitinated AUF1 Tetramer
  Ubiquitinated AUF1 Tetramer = complex of 4 Ubiquitinated AUF1 (isoform p37 or p40)
  Ubiquitinated AUF1 (isoform p37 or p40) = any of Ub-HNRNPD-4, p-S83,S87-Ub-HNRNPD-3
  Ub-HNRNPD-4: with ubiquitinylated lysine
  p-S83,S87-Ub-HNRNPD-3: with O-phospho-L-serine at 83, O-phospho-L-serine at 87, ubiquitinylated lysine
PMID: 10559216, 11842200, 12136087, 10205060
Followed by: step 4

Step 4. AUF1:mRNA complex is degraded
Inputs: Ubiquitinated AUF1 Tetramer: Destabilized mRNA Complex
Outputs: 12 ubiquitin
Location: cytosol
Catalysed by: 26S proteasome, endopeptidase activity
Ubiquitin-dependent proteolysis of AUF1 and nuclease-dependent destruction of AUF1-bound mRNA are coupled in an unknown way. It is possible that ubiquitinated AUF1 targets other members of the AUF1 and signal transduction regulated complex (ASTRC), such as polyA-binding protein, for degradation and this renders the mRNA susceptible to nucleases.
Where:
  26S proteasome = complex of 20S CP, 19S regulatory particle
  20S CP = complex of 2 20S CP inner ring, 2 20S CP outer ring
  20S CP inner ring = complex of PSMB3, PSMB7, PSMB5, PSMB6, PSMB4, PSMB2, PSMB1
  20S CP outer ring = complex of PSMA6, PSMA3, PSMA7, PSMA1, PSMA5, PSMA2, PSMA4
  19S regulatory particle = complex of 19S RP lid, 19S RP base
  19S RP lid = complex of PSMD8, LP2
  LP2 = complex of 19S RP Lid Module 1, 19S RP LP3
  19S RP Lid Module 1 = complex of PSMD11, RPN8:RPN5:RPN9:RPN11
  RPN8:RPN5:RPN9:RPN11 = complex of PSMD14, PSMD7, PSMD12, PSMD13
  19S RP LP3 = complex of PSMD6, PSMD3, SEM1
  19S RP base = complex of ADRM1, PSMD1, RPT5:RPT4, PSMC2:PSMC1:PSMD2, RPT3:RPT6
  RPT5:RPT4 = complex of PSMC6, PSMC3
  PSMC2:PSMC1:PSMD2 = complex of RPT1:RPT2, PSMD2
  RPT1:RPT2 = complex of PSMC1, PSMC2
  RPT3:RPT6 = complex of PSMC5, PSMC4
PMID: 15257295, 11842200, 12136087, 10205060

Members (42): ADRM1, EIF4G1, HNRNPD, HSPA1A, HSPA8, HSPB1, PABPC1, PSMA1, PSMA2, PSMA3, PSMA4, PSMA5, PSMA6, PSMA7, PSMB1, PSMB2, PSMB3, PSMB4, PSMB5, PSMB6, PSMB7, PSMC1, PSMC2, PSMC3, PSMC4, PSMC5, PSMC6, PSMD1, PSMD11, PSMD12, PSMD13, PSMD14, PSMD2, PSMD3, PSMD6, PSMD7, PSMD8, RPS27A, SEM1, UBA52, UBB, UBC